Reactions of EC class 1.8.99 outside named pathways (BKMS-react)

1. Hydrogen selenide + 3 Acceptor + 3 H2O <=> Selenite + 3 Reduced acceptor + 2 H+
   enzyme:  (EC 1.8.99)
   note: natural substrates, generic
   ids: KEGG R03597
2. 2 Ferricytochrome c + Selenite + AMP <=> 2 Ferrocytochrome c + Adenylylselenate
   enzyme: adenylyl-sulfate reductase (EC 1.8.99.2)
   note: natural substrates, protein
   ids: KEGG R04927
3. tetrathionate + reduced electron acceptor = 2 thiosulfate + oxidized electron acceptor
   enzyme: tetrathionate reductase (EC 1.8.99.B2)
   note: natural substrates, generic
   ids: BRENDA BS461699
4. tetrathionate + a reduced electron acceptor = 2 thiosulfate + an oxidized electron acceptor
   enzyme: tetrathionate reductase (EC 1.8.99.B2)
   note: natural substrates, generic
   ids: BRENDA BR51107
5. 2 thiosulfate + ubiquinone = tetrathionate + ubiquinol
   enzyme: tetrathionate reductase (EC 1.8.99.B2)
   note: natural substrates
   ids: BRENDA BS440080
6. hydrogen sulfide + a [DsrC protein]-disulfide = a [DsrC protein]-S-sulfanyl-L-cysteine
   enzyme: dissimilatory sulfite reductase (EC 1.8.99.5)
   note: natural substrates, generic
   ids: BRENDA BR51349
7. thiosulfate + oxidized acceptor = tetrathionate + reduced acceptor
   enzyme: tetrathionate reductase (EC 1.8.99.B2)
   note: natural substrates, generic
   ids: BRENDA BS260124
8. protein-dithiol + oxidized acceptor = protein-disulfide + reduced acceptor
   enzyme: protein-disulfide reductase (acceptor) (EC 1.8.99.B1)
   note: natural substrates, generic, protein
   ids: BRENDA BR50856
9. a [DsrC protein]-S-sulfanyl-L-cysteine + 3 acceptor + 3 H2O = a [DsrC]-S-sulfo-L-cysteine + 3 reduced acceptor + H+
   enzyme: dissimilatory sulfite reductase (EC 1.8.99.5)
   note: natural substrates, generic
   ids: BRENDA BR51352
10. a [DsrC protein]-S-sulfanyl-L-cysteine + 3 acceptor + 3 H2O = sulfite + a [DsrC protein]-disulfide + 3 reduced acceptor + 2 H+
   enzyme: dissimilatory sulfite reductase (EC 1.8.99.5)
   note: natural substrates, generic
   ids: BRENDA BR51351
11. hydrogen sulfide + a [DsrC protein]-disulfide + 2 acceptor + 3 H2O = sulfite + a [DsrC protein]-dithiol + 2 reduced acceptor + 2 H+
   enzyme: dissimilatory sulfite reductase (EC 1.8.99.5)
   note: natural substrates, generic
   ids: BRENDA BR51348
12. a [DsrC protein]-S-sulfanyl-L-cysteine + 2 acceptor + 3 H2O = sulfite + a [DsrC protein]-dithiol + 2 reduced acceptor + 2 H+
   enzyme: dissimilatory sulfite reductase (EC 1.8.99.5)
   note: natural substrates, generic
   ids: BRENDA BR51350
13. sulfite + 6 ferrocytochrome c + 6 H+ = H2S + 3 H2O + 6 ferricytochrome c
   enzyme: dissimilatory sulfite reductase (EC 1.8.99.5)
   note: natural substrates, protein
   ids: BRENDA BS402939
14. a [DsrC]-S-sulfo-L-cysteine = sulfite + a [DsrC protein]-disulfide
   enzyme: dissimilatory sulfite reductase (EC 1.8.99.5)
   note: natural substrates, generic
   ids: BRENDA BR51353
15. adenylyl sulfate + cofactor sulfide = AMP + sulfite + cofactor disulfide
   enzyme: adenylyl-sulfate reductase (EC 1.8.99.2)
   note: natural substrates, protein
   ids: BRENDA BS398715